FGFR2 pathway regulates limb development
The heterozygous c.2241G>C variation in FGFR2 may cause autosomal dominant Kirner’s deformity in a Chinese Han pedigree. Mingyi Ma, et al. BMC Med Genomics. 2026;19(NA). PMC12911061, F5

FGFR2 pathway regulates limb development. Mg2+ or other fibroblast growth factors (FGFs) can interact with the FGFR2 receptor, leading to structural changes in FGFR2, which in turn induces dimerization and activation of FGFR2. Activated FGFR2 then phosphorylates FRS2, causing FRS2 to associate with Grb2. Grb2 then binds to SOS, initiating downstream signaling pathways such as RAS/RAF/MAPK and PI3K/AKT. In addition, activated FGFR2 can also trigger the JAK/STAT pathway. PLCγ binds to FGFR and catalyzes the hydrolysis of PIP2 to produce DAG and IP3. IP3 activates PKC and Ca2+ signaling, leading to activation of downstream gene expression and limb development. FGFR substrate 2 (FRS2), growth factor receptor-bound 2 (Grb2), son of sevenless (SOS), Phospholipase C gamma (PLCγ), diacylglycerol (DAG), inositol trisphosphate (IP3), protein kinase C (PKC)

Text mining of the figure suggests these Homo sapiens genes: FGFR2, FRS2, GRB2
